Automatic matches of the figure's words to Homo sapiens gene names (unchecked): FADD, XIAP, BID, ATF4, ATF6, XBP1

Caption: The different pathways of apoptosis. Apoptosis can follow several pathways, depending on the signals integrated by the cell and the respective influence of the mobilized pro- and anti-apoptotic factors. The extrinsic pathway is induced by external death signals such as TNFα and mediated by death receptors (FAS, DR4 expressed on the cell surface. The intrinsic pathway is induced by internal stimuli such as DNA damage, oxidative stress, or intracellular parasites. Apoptosis could also be activated by unresolved endoplasmic reticulum stress (ER stress) and unfolded protein response (UPR) through C/EBP HOmologous Protein (CHOP) [,,,,,,,]. Viruses such as BHV, DENV, WNV, JEV, and HSV (in red) can induce apoptosis by the activation of different pathways [,,,,,,,,,,,,].
Paper: Apoptosis during ZIKA Virus Infection: Too Soon or Too Late?. Jonathan Turpin, et al. Int J Mol Sci. 2022 Feb;23(3):1287. PMC8835863, F1
Pathway figure: Apoptosis during ZIKA Virus Infection: Too Soon or Too Late?
